SU 9516
Homo sapiens, Comparative Toxicogenomics Database, MeSH C433985

SU 9516 results in increased expression of mRNA:
- BMPR1B, BMPR2 (PMID 25633564)

SU 9516 affects the expression of mRNA:
- HAMP (PMID 25633564)

SU 9516 results in decreased secretion of protein modified form:
- HAMP (PMID 25633564)

SU 9516 results in decreased expression of mRNA:
- HJV (PMID 25633564)

SU 9516 results in decreased expression of protein:
- TFR2 (PMID 25633564)

SU 9516 results in decreased expression of:
- TYMS (PMID 18425338)

Interactions in context:
- SU 9516 inhibits the reaction [IL6 protein results in increased expression of HAMP mRNA] (PMID 25633564)
- [SU 9516 results in decreased expression of TYMS] which results in increased susceptibility to Fluorouracil (PMID 18425338)

Effects on cell and tissue processes:
- [Fluorouracil co-treated with SU 9516] results in decreased cell population proliferation, in Stomach, Cell Line, Tumor (PMID 19764996)
- [Gemcitabine co-treated with SU 9516] results in decreased cell population proliferation, in Stomach, Cell Line, Tumor (PMID 19764996)
- [Irinotecan co-treated with SU 9516] results in decreased cell population proliferation, in Stomach, Cell Line, Tumor (PMID 19764996)
